A compound

Properties
Formula: C28H39N8O19P3S
Exact mass: 916.1265
Mol weight: 916.64

Reactions
this compound + Malonyl-CoA + 4 (S)-Methylmalonyl-CoA + 4 NADPH + 4 H+ <=> Demethylluteothin + 5 CO2 + 6 CoA + 4 NADP+ + 3 H2O (R12467, EC 2.3.1.289)
this compound + Malonyl-CoA + 6 (S)-Methylmalonyl-CoA + 6 NADPH + 6 H+ <=> Demethyldeoxyspectinabilin + 7 CO2 + 8 CoA + 6 NADP+ + 5 H2O (R12468, EC 2.3.1.290)

This compound is 4-Nitrobenzoyl-CoA.
KEGG compound C22178

Cross-references
PubChem: 405226369
